Zinc finger and BTB domain-containing protein 38 (gene ZBTB38, UniProt Q8NAP3, HMDBP12764)

Organism: Homo sapiens
Specific function: Transcriptional regulator with bimodal DNA-binding specificity. Binds with a higher affinity to methylated CpG dinucleotides in the consensus sequence 5'-CGCG-3' but can also bind to E-box elements (5'-CACGTG-3'). Can also bind specifically to a single methyl-CpG pair. Represses transcription in a methyl-CpG-dependent manner (PubMed:16354688). Plays an important role in regulating DNA replication and common fragile sites (CFS) stability in a RBBP6- and MCM10-dependent manner; represses expression of MCM10 which plays an important role in DNA-replication (PubMed:24726359). Acts as a transcriptional activator. May be involved in the differentiation and/or survival of late postmitotic neurons (By similarity).
Domains: zf-C2H2 (PF00096), BTB (PF00651)

Associated metabolites
CpG dinucleotides

Gene Ontology
Biological process: regulation of DNA replication; negative regulation of transcription, DNA-dependent; positive regulation of transcription from RNA polymerase II promoter; regulation of transcription, DNA-dependent; response to DNA damage stimulus
Cellular component: blood microparticle; nucleus; chromosome; nucleoplasm
Molecular function: methyl-CpG binding; metal ion binding; DNA-binding transcription factor activity, RNA polymerase II-specific; protein homodimerization activity; sequence-specific DNA binding transcription factor activity; RNA polymerase II core promoter proximal region sequence-specific DNA binding

References
PMID 14702039, PMID 18669648, PMID 17081983, PMID 16641997, PMID 28112733, PMID 16354688, PMID 23251453, PMID 25218447, PMID 18391952, PMID 24726359, PMID 25772364, PMID 25755297, PMID 28837730